Palmitic Acid
organism not stated, Comparative Toxicogenomics Database, MeSH D019308

Palmitic Acid results in increased expression of mRNA:
- ACACA, FASN, GCG, IRS2, PAX6, PCSK2 (PMID 22479612)

Palmitic Acid results in increased ubiquitination of protein:
- SORT1 (PMID 24986865)

Interactions in context:
- [isosteviol co-treated with Palmitic Acid] results in increased expression of AKT1 mRNA (PMID 22479612)
- FASN protein results in increased chemical synthesis of Palmitic Acid (PMID 18281512, 20805790, 21213365)
- [isosteviol co-treated with Palmitic Acid] results in increased expression of IRS1 mRNA (PMID 22479612)
- isosteviol promotes the reaction [Palmitic Acid results in increased expression of IRS2 mRNA] (PMID 22479612)
- [isosteviol co-treated with Palmitic Acid] results in increased expression of PIK3R1 mRNA (PMID 22479612)
- Palmitic Acid affects the reaction [8-anilino-1-naphthalenesulfonic acid binds to TTR protein] (PMID 22859314)

Effects on cell and tissue processes:
- Palmitic Acid results in decreased positive regulation of protein serine/threonine kinase activity (PMID 20224005)
- Palmitic Acid results in increased positive regulation of toll-like receptor signaling pathway, in Tissues (PMID 24651439)
